Pathway: malonyl-CoA biosynthesis
Organism: Pseudomonas putida (strain W619)

Class: Lipid metabolism

Sub-pathway: malonyl-CoA from acetyl-CoA
Step 1 of 1: Acetyl-coenzyme A carboxylase carboxyl transferase subunit beta, gene accD (PputW619_1557), UniProt B1J539, EC 2.1.3.15
  N(6)-carboxybiotinyl-L-lysyl-[protein] + acetyl-CoA = N(6)-biotinyl-L-lysyl-[protein] + malonyl-CoA [RHEA:54728]
  Cofactors: Zn(2+)
  Location: Cytoplasm
  Function: Component of the acetyl coenzyme A carboxylase (ACC) complex. Biotin carboxylase (BC) catalyzes the carboxylation of biotin on its carrier protein (BCCP) and then the CO(2) group is transferred by the transcarboxylase to acetyl-CoA to form malonyl-CoA.
  Evidence for the pathway: by sequence model
